Arachidonic acid metabolism pathway
A stochastic model for identifying differential gene pair co-expression patterns in prostate cancer progression. Wen Juan Mo, et al. BMC Genomics. 2009;10:340-340. PMC2737000, Figure 5

Arachidonic acid metabolism pathway. The annotations of symbols and lines are the same as Figure 4. This figure shows the molecular signs represented by gene pair co-expression changes for arachidonic acid (AA) metabolism and prostanglandin generation in promoting prostate cancer progression.

Candidate Homo sapiens genes, from OCR of the figure and alias matching: PLA2G12A, CROT, CCNB1, PLA2G5, PLA2G4A, PTGS2, PTGS1, ALOX5, NCOA2, PPARD, DVL1, GSK3B, CEBPD
